Metabostemness: a metabolo-epitranscriptional switcher
Metabostemness: A New Cancer Hallmark. Javier A. Menendez, et al. Front Oncol. 2014;4:262. PMC4179679, F3

Metabostemness: a metabolo-epitranscriptional switcher. A highly active crosstalk between metabolism and epigenetics allows the causal integration of metabolism and metabolites with genetic programs to coordinately regulate CSC function and fate. Nutrient levels and cell metabolism will significantly affect levels of the metabolites, which are required substrates of chromatin-modifying enzymes that use them to modify both histones and DNA (). A minor portion of the lucose that enters the glycolytic pathway is branched to hexosamine biosynthetic pathway to produce GlcNAc, a substrate for histone GlcNAcylation by the OGT enzyme. It is well known that the flux through glycolysis determines the NAD+/NADH ratio, a crucial metabolic parameter for the activities of sirtuin histone deacetylases. Citrate and α-ketoglutarate (α-KG) are intermediates of the TCA cycle that can be exported out of mitochondria; cytosolic citrate is converted to acetyl-CoA that is employed as a donor for HAT-mediated histone acetylation. JHDM and TET use α-KG as cofactor for histone and DNA demethylation reactions, respectively. S-adenosylmethionine (SAM), which is synthesized from essential amino acid methionine, is a donor for DNA methylation via HMT and DNMT. A low ATP/AMP ratio indicative of metabolic stress can activate AMPK, which can translocate to chromatin and phosphorylate histones. In this scenario, we propose that certain metabotypes might operate as pivotal molecular events rendering a non-CSC cell susceptible to epigenetic and transcriptional rewiring required for the acquisition of aberrant stemness and, concurrently, of refractoriness not only to apoptosis but also to differentiation. Only certain cell metabotypes would be compatible with the operational properties exclusively owned by CSC cellular states; conversely, certain metabotypes would impose cellular modes protected against CSC reprograming. In other words, the molecular logic behind the conversion of non-CSC into CSC can be better understood in terms of cellular metabotypes that operate as pathways (“permissive”) or roadblocks (“protected”) by facilitating or impeding, respectively, the transcriptional events and signal transduction pathways that lastly coordinate the intrinsic and microenvironmental paths to CSC cellular states.

Candidate Homo sapiens genes, from OCR of the figure and alias matching: OGT, SIRT1, SIRT6
